Data on one enzyme class from the literature (BRENDA) (part 3 of 3)
Reaction: P1,P4-bis(5'-guanosyl) tetraphosphate + H2O = GTP + GMP
Natural substrates and products in Lupinus sp.: P1,P4-bis(5'-adenosyl) tetraphosphate + H2O -> ATP + AMP [Maksel 1998, Guranowski 1990, Guranowski 1994, Swarbrick 2000]
Substrates and products in Lupinus sp.: P1,P5-bis(5'-adenosyl) pentaphosphate + H2O -> ADP + ATP [Guranowski 1994]
Inhibitors (-) in Lupinus sp.: fluoride (inhibition at 0.003 mM F-, Ki: 0.006 mM) [Maksel 1998]; fluoride (non-competitive, strong inhibition, reversible) [Guranowski 1990]
Source tissue in Lupinus sp.: seed [Maksel 1998, Guranowski 1990]
Molecular weight in Lupinus sp.: 18000-19000 Da (SDS-PAGE, MW depends on subspecies) [Maksel 1998]; 22980 Da (calculated from DNA sequence) [Maksel 1998]
Cloning in Lupinus sp.: expressed in Escherichia coli [Maksel 1998, Swarbrick 2000]
Natural substrates and products in Chlorella vulgaris: P1,P4-bis(5'-adenosyl) tetraphosphate + H2O -> ATP + AMP [McLennan 1994]
Substrates and products in Chlorella vulgaris: P1,P5-bis(5'-adenosyl) pentaphosphate + H2O -> ADP + ATP [McLennan 1994]; P1,P6-bis(5'-adenosyl) hexaphosphate + H2O -> 2 ATP [McLennan 1994]
Metals and ions in Chlorella vulgaris: Mg2+ [McLennan 1994]; Mn2+ [McLennan 1994]; Zn2+ (strongest activation) [McLennan 1994]
Inhibitors (-) in Chlorella vulgaris: fluoride [McLennan 1994]
Molecular weight in Chlorella vulgaris: 22000 Da (gel filtration) [McLennan 1994]
pH optimum in Chlorella vulgaris: 9 [McLennan 1994]
pH range in Chlorella vulgaris: 6.5-9.8 (35% activity at pH 6.5 and 80% activity at pH 9.8) [McLennan 1994]
Natural substrates and products in Scenedesmus sp.: P1,P4-bis(5'-adenosyl) tetraphosphate + H2O -> ATP + AMP [McLennan 1994]
Substrates and products in Scenedesmus sp.: P1,P5-bis(5'-adenosyl) pentaphosphate + H2O -> ADP + ATP [McLennan 1994]; P1,P6-bis(5'-adenosyl) hexaphosphate + H2O -> 2 ATP [McLennan 1994]
Metals and ions in Scenedesmus sp.: Mg2+ [McLennan 1994]; Mn2+ [McLennan 1994]; Zn2+ (strongest activation) [McLennan 1994]
Inhibitors (-) in Scenedesmus sp.: fluoride [McLennan 1994]
Molecular weight in Scenedesmus sp.: 20000-26000 Da (gel filtration, MW depends on subspecies) [McLennan 1994]
pH optimum in Scenedesmus sp.: 9 [McLennan 1994]
pH range in Scenedesmus sp.: 6.5-9.8 (35% activity at pH 6.5 and 80% activity at pH 9.8) [McLennan 1994]
Substrates and products in Caenorhabditis elegans Bristol N2: 2-oxo-dATP + H2O -> ? (less efficient hydrolysis compared to 8-oxo-dGTP) [Arczewska 2011]; 8-oxo-dGTP + H2O -> 8-oxo-dGMP + diphosphate (the enzyme does not show a strong preference for 8-oxo-dGTP and is able to hydrolyze unmodified dATP and dGTP with comparable efficiency) [Arczewska 2011]; dATP + H2O -> ? [Arczewska 2011]; dGTP + H2O -> ? [Arczewska 2011]; diadenosine 5',5''''-P1,P4-tetraphosphate + H2O -> AMP + ATP [Arczewska 2011]
Natural substrates and products in Bos taurus: P1,P4-bis(5'-adenosyl) tetraphosphate + H2O -> ATP + AMP [Guranowski 1990]
Inhibitors (-) in Bos taurus: fluoride (non-competitive, strong inhibition, reversible) [Guranowski 1990]
Source tissue in Bos taurus: liver [Guranowski 1990]
Natural substrates and products in Cucurbita pepo: P1,P4-bis(5'-adenosyl) tetraphosphate + H2O -> ATP + AMP [Guranowski 1990]
Inhibitors (-) in Cucurbita pepo: fluoride (non-competitive, strong inhibition, reversible) [Guranowski 1990]
Source tissue in Cucurbita pepo: seed [Guranowski 1990]
Natural substrates and products in Helianthus sp.: P1,P4-bis(5'-adenosyl) tetraphosphate + H2O -> ATP + AMP [Guranowski 1990]
Inhibitors (-) in Helianthus sp.: fluoride (non-competitive, strong inhibition, reversible) [Guranowski 1990]
Source tissue in Helianthus sp.: seed [Guranowski 1990]
Substrates and products in Myxococcus xanthus DK 1622: PrpA exhibits a phosphatase activity towards p-nitrophenyl phosphate, tyrosine phosphopeptide and tyrosine-phosphorylated protein and a weak hydrolase activity towards ATP [Sasaki 2014]; P1,P4-bis(5'-adenosyl)tetraphosphate + H2O -> AMP + ATP (product: in the presence of Mn2+, PrpA hydrolyzes Ap4A mainly into AMP and ATP, whereas in the presence of Co2+ PrpA hydrolyzes Ap4A into two molecules of ADP, reaction of EC 3.6.1.41) [Sasaki 2014]; P1,P5-bis(5'-adenosyl)pentaphosphate + H2O -> AMP + adenosine 5'-tetraphosphate [Sasaki 2014]

Enzyme: EC 3.6.1.17: bis(5'-nucleosyl)-tetraphosphatase (asymmetrical).
Protein in Lupinus sp.: L. angustifolius L [Maksel 1998, Swarbrick 2000]; yellow lupin [Guranowski 1990]; L. luteus var. topaz [Guranowski 1994]
Protein in Chlorella vulgaris: studied in [McLennan 1994]
Protein in Scenedesmus sp.: studied in [McLennan 1994]
Protein in Caenorhabditis elegans Bristol N2: ndx-4 (Q9U2M7) [Arczewska 2011]
Protein in Bos taurus: studied in [Guranowski 1990]
Protein in Cucurbita pepo: marrow [Guranowski 1990]
Protein in Helianthus sp.: sunflower [Guranowski 1990]
Protein in Myxococcus xanthus DK 1622: MXAN_1509 (Q1DC62) [Sasaki 2014]
Names used in unnamed organism: asym-di-GDPase [Warner 1965]

References:
[Warner 1965] Warner, A.H.; Finamore, F.J. Isolation, purification, and characterization of P1,P4-diguanosine 5'-tetraphosphate asymmetrical-pyrophosphohydrolase from brine shrimp eggs (1965), Biochemistry, 4, 1568-1575.
[Maksel 1998] Maksel, D.; Guranowski, A.; Ilgoutz, S.; Moir, A.; Blackburn, M.G.; Gayler, K.R. Cloning and expression of diadenosine 5',5'''-P1,P4-tetraphosphate hydrolase from Lupinus angustifolius L (1998), Biochem. J., 329, 313-319.
[Guranowski 1990] Guranowski, A. Fluoride is a strong specific inhibitor of (asymmetrical) Ap4A hydrolases (1990), FEBS Lett., 262, 205-208.
[McLennan 1994] McLennan, A.G.; Mayers, E.; Hankin, S.; Thorne, N.M.; Prescott, M.; Powls, R. The green alga Scenedesmus obliquus contains both diadenosine 5',5'''-P1,P4-tetraphosphate (asymmetrical) pyrophosphohyrolase and phosphorylase activities (1994), Biochem. J., 300, 183-189.
[Guranowski 1994] Guranowski, A.; Brown, P.; Ashton, P.A.; Blackburn, G.M. Regiospecificity of the hydrolysis of diadenosine polyphosphates catalyzed by three specific pyrophosphohydrolases (1994), Biochemistry, 33, 235-240.
[Swarbrick 2000] Swarbrick, J.D.; Bashtannyk, T.; Maksel, D.; Pau, R.N.; Gayler, K.R.; Gooley, P.R. 1H, 13C and 15N backbone of the 19000 kDa diadenosine 5',5'''-P1,P4-tetraphosphate hydrolase from Lupinus angustifolius L. (2000), J. Biomol. NMR, 16, 269-270.
[Arczewska 2011] Arczewska, K.D.; Baumeier, C.; Kassahun, H.; Sengupta, T.; Bjoras, M.; Kusmierek, J.T.; Nilsen, H. Caenorhabditis elegans NDX-4 is a MutT-type enzyme that contributes to genomic stability (2011), DNA Repair, 10, 176-187.
[Sasaki 2014] Sasaki, M.; Takegawa, K.; Kimura, Y. Enzymatic characteristics of an ApaH-like phosphatase, PrpA, and a diadenosine tetraphosphate hydrolase, ApaH, from Myxococcus xanthus (2014), FEBS Lett., 588, 3395-3402.